Pathway figure: Pathway analysis of gene expression identifies IL-13 to be a mediator of the sarcoidosis granulomatous response
Paper: IL-13–regulated Macrophage Polarization during Granuloma Formation in an In Vitro Human Sarcoidosis Model. Landon W. Locke, et al. Am J Respir Cell Mol Biol. 2019 Jan;60(1):84-95. PMC6348723, F4

Caption: Pathway analysis of gene expression identifies IL-13 to be a mediator of the sarcoidosis granulomatous response. (A) The gene network most highly overrepresented (see the Methods section regarding AmpliSeq analyses) in PBMCs from patients with sarcoidosis (n = 6) relative to control subjects (n = 5) 7 days after PPD treatment was predicted to be strongly regulated by IL-13 and IL-1β. Genes and gene products are represented by their common abbreviated names according to established direct (solid lines) or indirect (dashed lines) interactions and the specific nature of the interaction. These include binding (straight line), activation (arrow), inhibition (truncated line), or either activation or inhibition (truncated line with arrow). Genes that are significantly overexpressed in the sarcoidosis group relative to controls are highlighted in shades of red, wherein darker shades conform to higher differential expression values. The shape of each gene “node” denotes the function of the gene product, as indicated in the key. (B) Pathway analysis of gene expression results (from Affymetrix GeneChip arrays) obtained from human sarcoidosis lymph nodes (n = 5) compared with disease-free control lymph nodes (n = 8) using a cutoff of greater than or equal to twofold change (P < 0.05) identified IL-13 and IL-2 as putative mediators of the granulomatous response, including induction of STAT1 (signal transducer and activator of transcription 1)-mediated inflammatory signaling. (C) Pathway analysis of gene expression results (from Affymetrix GeneChip arrays) obtained from human sarcoidosis lung tissues (n = 6) compared with disease-free control lung tissues (n = 6) using a cutoff of greater than or equal to twofold change (P < 0.05) identified IL-13 as a putative mediator of the granulomatous response, including regulation of metalloproteases MMP-12 and ADAMDEC1, the expression of which correlated significantly with pulmonary sarcoidosis disease severity ().
